Enzyme: beta-D-galactosyl-(1->3)-N-acetyl-beta-D-galactosaminide alpha-2,3-sialyltransferase
EC 2.4.3.2
Class: Transferases > Glycosyltransferases > Sialyltransferases
Systematic name: CMP-N-acetyl-beta-neuraminate:a beta-D-galactosyl-(1->3)-N-acetyl-beta-D-galactosaminyl-R alpha-(2->3)-N-acetylneuraminyltransferase (configuration-inverting)
Also called: CMP-N-acetylneuraminate:D-galactosyl-N-acetyl-D-galactosaminyl-(N-acetylneuraminyl)-D-galactosyl-D-glucosyl-(1<->1)-ceramide N-acetylneuraminyltransferase (ambiguous); monosialoganglioside sialyltransferase; CMP-N-acetylneuraminate:a beta-D-galactosyl-(1->3)-N-acetyl-beta-D-galactosaminyl-(1->4)-[alpha-N-acetylneuraminyl-(2->3)]-beta-D-galactosyl-(1->4)-beta-D-glucosyl-(1<->1)-ceramide N-acetyl-beta-neuraminyltransferase

[Reaction]
* CMP-N-acetyl-beta-neuraminate + a beta-D-galactosyl-(1->3)-N-acetyl-beta-D-galactosaminyl-R = CMP + an N-acetyl-alpha-neuraminyl-(2->3)-beta-D-galactosyl-(1->3)-N-acetyl-beta-D-galactosaminyl-R

[Reactions in KEGG]
* CMP-N-acetylneuraminate + D-Galactosyl-N-acetyl-D-galactosaminyl-(N-acetylneuraminyl)-D-galactosyl-D-glucosylceramide <=> CMP + N-Acetylneuraminyl-D-galactosyl-N-acetyl-D-galactosaminyl-(N-acetylneuraminyl)-D-galactosyl-D-glucosylceramide (R04648)
* CMP-N-acetylneuraminate + GD1b <=> CMP + GT1b (R05116)
* CMP-N-acetylneuraminate + GM1 <=> CMP + GD1a (R05942)
* CMP-N-acetylneuraminate + GD1b <=> CMP + GT1b (R05949)
* CMP-N-acetylneuraminate + Asialo-GM1 <=> CMP + GM1b (R05957)
* CMP-N-acetylneuraminate + Galactosylgloboside <=> CMP + Monosialylgalactosylgloboside (R05967)
* CMP-N-acetylneuraminate + beta-D-Galactosyl-(1->3)-N-acetyl-beta-D-galactosaminyl-R <=> CMP + N-Acetyl-alpha-neuraminyl-(2->3)-beta-D-galactosyl-(1->3)-N-acetyl-beta-D-galactosaminyl-R (R11715)

[Substrates]
* CMP-N-acetyl-beta-neuraminate; beta-D-galactosyl-(1->3)-N-acetyl-beta-D-galactosaminyl-R

[Products]
* CMP; N-acetyl-alpha-neuraminyl-(2->3)-beta-D-galactosyl-(1->3)-N-acetyl-beta-D-galactosaminyl-R

[Pathways]
* Glycosphingolipid biosynthesis - globo and isoglobo series (map00603)
* Glycosphingolipid biosynthesis - ganglio series (map00604)
* Metabolic pathways (map01100)

[Comment]
* The enzyme recognizes the sequence beta-D-galactosyl-(1->3)-N-acetyl-D-galactosaminyl (known as type 1 histo-blood group precursor disaccharide) in non-reducing termini of glycan moieties in glycoproteins and glycolipids [1]. When acting on gangloside GM1a, it forms gangloside GD1a [2].

[Orthologs]
* beta-galactoside alpha-2,3-sialyltransferase (sialyltransferase 4C) (ST3GAL4, K03494): human ST3GAL4
* beta-galactoside alpha-2,3-sialyltransferase (sialyltransferase 4B) (ST3GAL2, K03368): human ST3GAL2
* beta-galactoside alpha-2,3-sialyltransferase (sialyltransferase 4A) (ST3GAL1, K00780): human ST3GAL1

[History]
* EC 2.4.3.2 created 1976 as EC 2.4.99.2, modified 1986, modified 2017, transferred 2022 to EC 2.4.3.2

[References]
* Rearick JI et al. Enzymatic characterization of beta D-galactoside alpha2 leads to 3 sialyltransferase from porcine submaxillary gland. J Biol Chem 254:4444-51 (1979) PMID:438198
* Yip MC. The enzymic synthesis of disialoganglioside: rat brain cytidine-5'-monophospho-N-acetylneuraminic acid: monosialoganglioside (G M1 ) sialyltransferase. Biochim Biophys Acta 306:298-306 (1973) PMID:4351506
